Organism: Bacillus cytotoxicus (strain DSM 22905 / CIP 110041 / 391-98 / NVH 391-98)

Sub-pathway: L-threonine from L-aspartate
Step 4 of 5: Homoserine kinase, gene thrB (Bcer98_1498), UniProt A7GNV5, EC 2.7.1.39
  L-homoserine + ATP = O-phospho-L-homoserine + ADP + H(+) [RHEA:13985]
  Location: Cytoplasm
  Evidence for the pathway: by sequence model

Pathway: L-threonine biosynthesis (amino-acid biosynthesis) in Bacillus cytotoxicus (strain DSM 22905 / CIP 110041 / 391-98 / NVH 391-98).
